phosphonate dehydrogenase (EC 1.20.1.1): catalytic mechanism

Phosphonate dehydrogenase, originally isolated from the Gram-negative bacterium Pseudomonas stutzeri (strain WM88), was the first protein known to catalyze redox chemistry on inorganic phosphorus compounds. Phosphonate dehydrogenase catalyzes the oxidation of phosphonate to phosphate with the concurrent reduction of NAD+ to NADH. Due to the strong exergonic nature of the reaction, phosphonate dehydrogenase has gained a particularly high interest for use as a cofactor regeneration enzyme.
Reference protein: Phosphite dehydrogenase, ptxD (O69054) of Stutzerimonas stutzeri (Pseudomonas stutzeri)
Reaction: water (CHEBI:15377) + NAD(1-) (CHEBI:57540) + phosphonate(2-) (CHEBI:16215) => hydron (CHEBI:15378) + NADH(2-) (CHEBI:57945) + hydrogenphosphate (CHEBI:43474)

Catalytic residues:
- Met53 (Met53 in PDB 4e5k chain B, CATH 3.40.50.720): electrostatic stabiliser
- His292 (His292 in PDB 4e5k chain B, CATH 3.40.50.720): proton acceptor, proton donor
- Arg237 (Arg237 in PDB 4e5k chain B, CATH 3.40.50.720): electrostatic stabiliser

Mechanism proposal 1 (rating 3 of 3): The catalytic mechanism of phosphonate dehydrogenase includes deprotonation of a water molecule by His292, followed by nucleophilic attack of resulting hydroxide on phosphonate together with the direct transfer of a hydride leaving group to NAD+, forming NADH and phosphate product. Met53 plays a catalytic role through transient stabilization of a positively charged His292 side chain.
Step 1. Deprotonation of water molecule by His292, followed by nucleophilic attack of resulting hydroxide on phosphonate.
Step 2. Nucleophilic addition of hydride leaving group to NAD+, forming NADH and phosphate product. Met53 plays a catalytic role through transient stabilization of a positively charged His292 side chain.
Step 3. In an inferred reaction step His292 is deprotonated to regenerate the native state of the enzyme.
Chemical components: bimolecular nucleophilic addition, overall product formed, aromatic bimolecular nucleophilic addition, overall reactant used, proton transfer
References: (PMID:11456941); doi:10.1039/c3sc53009d; (PMID:11278981)
